Glycine, Serine, and Threonine Metabolism in Homo sapiens
Subsystem of Bordbar2011_TissueSpecific-Adipocyte_MetabolicNetwork (BioModels MODEL1111070000), a genome-scale metabolic model of Homo sapiens. It holds 11 reactions and 19 genes.

1. Aminoacetone:oxygen oxidoreductase(deaminating)(flavin-containing), EC 1.4.3.21, 1.4.3.4, 1.4.3.6
   Aminoacetone + H2O + O2 -> Hydrogen peroxide + Methylglyoxal + Ammonium  (cytoplasm)
   Genes: NM_003734.2

2. alcohol dehydrogenase, forward rxn (ethanol -> acetaldehyde)
   Ethanol + Nicotinamide adenine dinucleotide -> Acetaldehyde + H+ + Nicotinamide adenine dinucleotide - reduced  (cytoplasm)
   Genes: NM_000672.2

3. glycine C-acetyltransferase, mitochondrial, EC 2.3.1.29, 2.3.1.37
   Acetyl-CoA + Glycine <-> L-2-Amino-3-oxobutanoate + Coenzyme A  (mitochondrion)
   Genes: NM_014291.2

4. L-2-amino-3-oxobutanoate decarboxylation, mitochondrial, EC 1.1.1.381
   L-2-Amino-3-oxobutanoate + H+ -> Aminoacetone + CO2  (mitochondrion)

5. glycine cleavage system, mitochondrial, EC 1.4.4.2, 1.8.1.4, 2.1.2.10
   Glycine + Nicotinamide adenine dinucleotide + 5,6,7,8-Tetrahydrofolate -> CO2 + 5,10-Methylenetetrahydrofolate + Nicotinamide adenine dinucleotide - reduced + Ammonium  (mitochondrion)
   Genes: NM_000481.2 and NM_000108.3 and NM_004483.3 and NM_000170.1

6. methionine adenosyltransferase, EC 2.5.1.6
   ATP + H2O + L-Methionine -> S-Adenosyl-L-methionine + Phosphate + Diphosphate  (cytoplasm)
   Genes: NM_000429.2 or (NM_005911.4 and NM_182796.1) or (NM_005911.4 and NM_013283.3)

7. glycine N-methyltransferase
   S-Adenosyl-L-methionine + Glycine -> S-Adenosyl-L-homocysteine + H+ + Sarcosine  (cytoplasm)
   Genes: NM_018960.4

8. adenosylhomocysteinase
   S-Adenosyl-L-homocysteine + H2O <-> Adenosine + L-Homocysteine  (cytoplasm)
   Genes: NM_006621.3 or NM_015328.1 or NM_000687.1

9. 3-phosphoserine aminotransferase
   3-Phosphohydroxypyruvate + L-Glutamate <-> 2-Oxoglutarate + O-Phospho-L-serine  (cytoplasm)
   Genes: NM_058179.2 or NM_021154.3

10. phosphoserine phosphatase (L-serine), EC 3.1.3.3
   H2O + O-Phospho-L-serine -> Phosphate + L-Serine  (cytoplasm)
   Genes: NM_004577.3

11. L-serine deaminase, EC 4.3.1.15, 4.3.1.17, 4.3.1.19
   L-Serine -> Ammonium + Pyruvate  (cytoplasm)
   Genes: NM_006843.2